Relations of Homo sapiens PHOSPHO2 in Comparative Toxicogenomics Database, through Pathway Commons
This database curates links between chemicals and genes. Its gene-to-gene pairs are inferred by rule, often only because both genes are linked to the same chemical, so the cited papers may not show a direct effect.

PHOSPHO2 has its expression controlled by INS [PMID 28628672]; NOG [PMID 27188386].
PHOSPHO2 has its state changed by ABCC1 [PMID 12018890, 23052202, 26598702]; AQP9 [PMID 15336539, 16968895, 19100828, 23563754, 25953102, 26598702]; CSF3 [PMID 22940758, 26598702]; SLC2A1 [PMID 17064664, 26598702].
PHOSPHO2 is affected by 17beta-hydroxy-5alpha-androstan-3-one [PMID 16631469]; 3-isobutyl-1-methyl-7H-xanthine [PMID 28628672]; Arsenic Trioxide [PMID 26598702]; aflatoxin B1 [PMID 27153756]; bisphenol A [PMID 28628672]; cisplatin [PMID 27392435]; copper(II) sulfate [PMID 19549813]; coumestrol [PMID 19167446]; cyclosporin A [PMID 20106945, 25562108]; dexamethasone [PMID 25047013, 28628672]; dorsomorphin [PMID 27188386]; indometacin [PMID 28628672]; methylmercury chloride [PMID 28001369]; nickel atom [PMID 24768652, 25583101]; paracetamol [PMID 26690555, 33387578]; potassium chromate [PMID 22714537]; quercetin [PMID 21632981]; trichostatin A [PMID 24935251, 26272509, 27188386]; urethane [PMID 28818685].